tRNA (guanine(37)-N(1))-methyltransferase
Rhea reaction RHEA:36899 (part 1 of 3)

Enzyme classification: EC 2.1.1.228, tRNA (guanine(37)-N(1))-methyltransferase
Equation: guanosine(37) in tRNA + S-adenosyl-L-methionine = N(1)-methylguanosine(37) in tRNA + S-adenosyl-L-homocysteine + H(+)
Left side:
- guanosine(37) in tRNA: GENERIC:10145; reactive part GMP residue (CHEBI:74269, position 37)
- S-adenosyl-L-methionine [S-adenosyl-L-methionine zwitterion]: CHEBI:59789; formula C15H23N6O5S, charge 1; SMILES C[S+](CC[C@H]([NH3+])C(=O)[O-])C[C@H]1O[C@@H](n2cnc3c(N)ncnc32)[C@H](O)[C@@H]1O
Right side:
- N(1)-methylguanosine(37) in tRNA: GENERIC:10147; reactive part N(1)-methylguanosine residue (CHEBI:73542, position 37)
- S-adenosyl-L-homocysteine [S-adenosyl-L-homocysteine zwitterion]: CHEBI:57856; formula C14H20N6O5S, charge 0; SMILES Nc1ncnc2c1ncn2[C@@H]1O[C@H](CSCC[C@H]([NH3+])C(=O)[O-])[C@@H](O)[C@H]1O
- H(+) [hydron]: CHEBI:15378; formula H, charge 1; SMILES [H+]
Reaction SMILES (left to right): *O[C@H]1[C@@H](O)[C@H](N2C=NC3=C2N=C(N)NC3=O)O[C@@H]1COP(*)(=O)[O-].C[S+](CC[C@H]([NH3+])C(=O)[O-])C[C@H]1O[C@@H](N2C=NC3=C2N=CN=C3N)[C@H](O)[C@@H]1O>>*O[C@H]1[C@@H](O)[C@H](N2C=NC3=C2N=C(N)N(C)C3=O)O[C@@H]1COP(*)(=O)[O-].NC1=NC=NC2=C1N=CN2[C@@H]1O[C@H](CSCC[C@H]([NH3+])C(=O)[O-])[C@@H](O)[C@H]1O.[H+]
Status: approved, chemically balanced.
Gene Ontology function: GO:0052906 tRNA (guanine(37)-N1)-methyltransferase activity
Cross-references: EcoCyc RXN-12458; MetaCyc RXN-12458; KEGG R00597

Enzymes curated in Swiss-Prot (705 proteins, 700 organisms):
- Escherichia coli (strain K12): trmD, tRNA (guanine-N(1)-)-methyltransferase (P0A873; experimental; PMID:14583191)
- Homo sapiens (Human): TRMT5, tRNA (guanine(37)-N(1))-methyltransferase (Q32P41; experimental; PMID:15248782)
- Methanocaldococcus jannaschii (strain ATCC 43067 / DSM 2661 / JAL-1 / JCM 10045 / NBRC 100440) (Methanococcus jannaschii): trm5b, tRNA (guanine(37)-N(1))-methyltransferase Trm5b (Q58293; experimental; PMID:15165845)
- Nanoarchaeum equitans (strain Kin4-M): taw22, tRNA (guanine(37)-N(1))/4-demethylwyosine(37)-methyltransferase Taw22 (Q74NE4; experimental; PMID:27852927)
- Pyrococcus abyssi (strain GE5 / Orsay): trm5b, tRNA (guanine(37)-N(1))-methyltransferase Trm5b (Q9V0Q0; experimental; PMID:20382657); taw22, tRNA (guanine(37)-N(1))/4-demethylwyosine(37)-methyltransferase Taw22 (Q9V2G1; experimental; PMID:20382657, PMID:27852927)
- Acaryochloris marina (strain MBIC 11017): trmD, tRNA (guanine-N(1)-)-methyltransferase (B0CAM2; by sequence model)
- Acholeplasma laidlawii (strain PG-8A): trmD, tRNA (guanine-N(1)-)-methyltransferase (A9NHF7; by sequence model)
- Acidothermus cellulolyticus (strain ATCC 43068 / DSM 8971 / 11B): trmD, tRNA (guanine-N(1)-)-methyltransferase (A0LV70; by sequence model)
- Acinetobacter baumannii (strain AB0057): trmD, tRNA (guanine-N(1)-)-methyltransferase (B7IAT0; by sequence model)
- Acinetobacter baumannii (strain AB307-0294): trmD, tRNA (guanine-N(1)-)-methyltransferase (B7GVS0; by sequence model)
- Acinetobacter baumannii (strain ACICU): trmD, tRNA (guanine-N(1)-)-methyltransferase (B2HZV3; by sequence model)
- Acinetobacter baumannii (strain ATCC 17978 / DSM 105126 / CIP 53.77 / LMG 1025 / NCDC KC755 / 5377): trmD, tRNA (guanine-N(1)-)-methyltransferase (A3M9G5; by sequence model)
- Acinetobacter baumannii (strain AYE): trmD, tRNA (guanine-N(1)-)-methyltransferase (B0V8J1; by sequence model)
- Acinetobacter baumannii (strain SDF): trmD, tRNA (guanine-N(1)-)-methyltransferase (B0VQ58; by sequence model)
- Acinetobacter baylyi (strain ATCC 33305 / BD413 / ADP1): trmD, tRNA (guanine-N(1)-)-methyltransferase (Q43963)
- Actinobacillus pleuropneumoniae serotype 3 (strain JL03): trmD, tRNA (guanine-N(1)-)-methyltransferase (B0BSW0; by sequence model)
- Actinobacillus pleuropneumoniae serotype 5b (strain L20): trmD, tRNA (guanine-N(1)-)-methyltransferase (A3N386; by sequence model)
- Actinobacillus pleuropneumoniae serotype 7 (strain AP76): trmD, tRNA (guanine-N(1)-)-methyltransferase (B3GZ40; by sequence model)
- Actinobacillus succinogenes (strain ATCC 55618 / DSM 22257 / CCUG 43843 / 130Z): trmD, tRNA (guanine-N(1)-)-methyltransferase (A6VLP6; by sequence model)
- Aedes aegypti (Yellowfever mosquito) (Culex aegypti): AAEL009603, tRNA (guanine(37)-N(1))-methyltransferase (Q16VC0; by sequence model)
- Aeromonas hydrophila subsp. hydrophila (strain ATCC 7966 / DSM 30187 / BCRC 13018 / CCUG 14551 / JCM 1027 / KCTC 2358 / NCIMB 9240 / NCTC 8049): trmD, tRNA (guanine-N(1)-)-methyltransferase (A0KG25; by sequence model)
- Aeromonas salmonicida (strain A449): trmD, tRNA (guanine-N(1)-)-methyltransferase (A4SIV9; by sequence model)
- Agrobacterium fabrum (strain C58 / ATCC 33970) (Agrobacterium tumefaciens (strain C58)): trmD, tRNA (guanine-N(1)-)-methyltransferase (Q8UBZ7)
- Ajellomyces capsulatus (strain G186AR / H82 / ATCC MYA-2454 / RMSCC 2432) (Darling's disease fungus) (Histoplasma capsulatum): TRM5, tRNA (guanine(37)-N(1))-methyltransferase (C0NUP2; by sequence model)
- Albidiferax ferrireducens (strain ATCC BAA-621 / DSM 15236 / T118) (Rhodoferax ferrireducens): trmD, tRNA (guanine-N(1)-)-methyltransferase (Q21YL6; by sequence model)
- Alcanivorax borkumensis (strain ATCC 700651 / DSM 11573 / NCIMB 13689 / SK2): trmD, tRNA (guanine-N(1)-)-methyltransferase (Q0VRF0; by sequence model)
- Aliivibrio fischeri (strain ATCC 700601 / ES114) (Vibrio fischeri): trmD, tRNA (guanine-N(1)-)-methyltransferase (Q5E7F0; by sequence model)
- Aliivibrio fischeri (strain MJ11) (Vibrio fischeri): trmD, tRNA (guanine-N(1)-)-methyltransferase (B5FAE7; by sequence model)
- Aliivibrio salmonicida (strain LFI1238) (Vibrio salmonicida (strain LFI1238)): trmD, tRNA (guanine-N(1)-)-methyltransferase (B6EGC1; by sequence model)
- Alkaliphilus metalliredigens (strain QYMF): trmD, tRNA (guanine-N(1)-)-methyltransferase (A6TRS6; by sequence model)
- Alkaliphilus oremlandii (strain OhILAs) (Clostridium oremlandii (strain OhILAs)): trmD, tRNA (guanine-N(1)-)-methyltransferase (A8MHC4; by sequence model)
- Anaeromyxobacter dehalogenans (strain 2CP-C): trmD, tRNA (guanine-N(1)-)-methyltransferase (Q2IJ54; by sequence model)
- Anaeromyxobacter dehalogenans (strain ATCC BAA-258 / DSM 21875 / 2CP-1): trmD, tRNA (guanine-N(1)-)-methyltransferase (B8J893; by sequence model)
- Anaeromyxobacter sp. (strain Fw109-5): trmD, tRNA (guanine-N(1)-)-methyltransferase (A7HBQ1; by sequence model)
- Anaeromyxobacter sp. (strain K): trmD, tRNA (guanine-N(1)-)-methyltransferase (B4UBD2; by sequence model)
- Anaplasma marginale (strain Florida): trmD, tRNA (guanine-N(1)-)-methyltransferase (B9KH73; by sequence model)
- Anaplasma marginale (strain St. Maries): trmD, tRNA (guanine-N(1)-)-methyltransferase (Q5P9F9; by sequence model)
- Anaplasma phagocytophilum (strain HZ): trmD, tRNA (guanine-N(1)-)-methyltransferase (Q2GIL5; by sequence model)
- Anopheles darlingi (Mosquito): AND_009348, tRNA (guanine(37)-N(1))-methyltransferase (E3WPP8; by sequence model)
- Anopheles gambiae (African malaria mosquito): AGAP006124, tRNA (guanine(37)-N(1))-methyltransferase (Q7Q5Z3; by sequence model)
- Anoxybacillus flavithermus (strain DSM 21510 / WK1): trmD, tRNA (guanine-N(1)-)-methyltransferase (B7GGD9; by sequence model)
- Aquifex aeolicus (strain VF5): trmD, tRNA (guanine-N(1)-)-methyltransferase (O67463)
- Arabidopsis thaliana (Mouse-ear cress): At4g27340, tRNA (guanine(37)-N(1))-methyltransferase 2 (Q6NQ64; by sequence model); At3g56120, tRNA (guanine(37)-N(1))-methyltransferase 1 (Q93YU6; by sequence model)
- Aromatoleum aromaticum (strain DSM 19018 / LMG 30748 / EbN1) (Azoarcus sp. (strain EbN1)): trmD, tRNA (guanine-N(1)-)-methyltransferase (Q5NXM5; by sequence model)
- Arthrobacter sp. (strain FB24): trmD, tRNA (guanine-N(1)-)-methyltransferase (A0JXT9; by sequence model)
- Aspergillus fumigatus (strain ATCC MYA-4609 / CBS 101355 / FGSC A1100 / Af293) (Neosartorya fumigata): trm5, tRNA (guanine(37)-N(1))-methyltransferase (Q4WX30; by sequence model)
- Aspergillus nidulans (strain FGSC A4 / ATCC 38163 / CBS 112.46 / NRRL 194 / M139) (Emericella nidulans): trm5, tRNA (guanine(37)-N(1))-methyltransferase (C8VJ35; by sequence model)
- Aster yellows witches'-broom phytoplasma (strain AYWB): trmD, tRNA (guanine-N(1)-)-methyltransferase (Q2NJG9; by sequence model)
- Azobacteroides pseudotrichonymphae genomovar. CFP2: trmD, tRNA (guanine-N(1)-)-methyltransferase (B6YQ31; by sequence model)
- Bacillus anthracis: trmD, tRNA (guanine-N(1)-)-methyltransferase (Q81JG7; by sequence model)
- Bacillus anthracis (strain A0248): trmD, tRNA (guanine-N(1)-)-methyltransferase (C3P5P2; by sequence model)
- Bacillus anthracis (strain CDC 684 / NRRL 3495): trmD, tRNA (guanine-N(1)-)-methyltransferase (C3L786; by sequence model)
- Bacillus cereus (strain 03BB102): trmD, tRNA (guanine-N(1)-)-methyltransferase (C1EP65; by sequence model)
- Bacillus cereus (strain AH187): trmD, tRNA (guanine-N(1)-)-methyltransferase (B7HLH4; by sequence model)
- Bacillus cereus (strain AH820): trmD, tRNA (guanine-N(1)-)-methyltransferase (B7JJS7; by sequence model)
- Bacillus cereus (strain ATCC 10987 / NRS 248): trmD, tRNA (guanine-N(1)-)-methyltransferase (Q732M9; by sequence model)
- Bacillus cereus (strain ATCC 14579 / DSM 31 / CCUG 7414 / JCM 2152 / NBRC 15305 / NCIMB 9373 / NCTC 2599 / NRRL B-3711): trmD, tRNA (guanine-N(1)-)-methyltransferase (Q812X2; by sequence model)
- Bacillus cereus (strain B4264): trmD, tRNA (guanine-N(1)-)-methyltransferase (B7HDW4; by sequence model)
- Bacillus cereus (strain G9842): trmD, tRNA (guanine-N(1)-)-methyltransferase (B7IUK0; by sequence model)
- Bacillus cereus (strain Q1): trmD, tRNA (guanine-N(1)-)-methyltransferase (B9IVD0; by sequence model)
- Bacillus cereus (strain ZK / E33L): trmD, tRNA (guanine-N(1)-)-methyltransferase (Q636I5; by sequence model)
- Bacillus licheniformis (strain ATCC 14580 / DSM 13 / JCM 2505 / CCUG 7422 / NBRC 12200 / NCIMB 9375 / NCTC 10341 / NRRL NRS-1264 / Gibson 46): trmD, tRNA (guanine-N(1)-)-methyltransferase (Q65JP6; by sequence model)
- Bacillus mycoides (strain KBAB4) (Bacillus weihenstephanensis): trmD, tRNA (guanine-N(1)-)-methyltransferase (A9VT79; by sequence model)
- Bacillus pumilus (strain SAFR-032): trmD, tRNA (guanine-N(1)-)-methyltransferase (A8FD67; by sequence model)
- Bacillus subtilis (strain 168): trmD, tRNA (guanine-N(1)-)-methyltransferase (O31741)
- Bacillus thuringiensis (strain Al Hakam): trmD, tRNA (guanine-N(1)-)-methyltransferase (A0RHL4; by sequence model)
- Bacillus thuringiensis subsp. konkukian (strain 97-27): trmD, tRNA (guanine-N(1)-)-methyltransferase (Q6HEX4; by sequence model)
- Bacillus velezensis (strain DSM 23117 / BGSC 10A6 / LMG 26770 / FZB42) (Bacillus amyloliquefaciens subsp. plantarum): trmD, tRNA (guanine-N(1)-)-methyltransferase (A7Z4M3; by sequence model)
- Bacteroides fragilis (strain ATCC 25285 / DSM 2151 / CCUG 4856 / JCM 11019 / LMG 10263 / NCTC 9343 / Onslow / VPI 2553 / EN-2): trmD, tRNA (guanine-N(1)-)-methyltransferase (Q5LCI1; by sequence model)
- Bacteroides fragilis (strain YCH46): trmD, tRNA (guanine-N(1)-)-methyltransferase (Q64TM8; by sequence model)
- Bacteroides thetaiotaomicron (strain ATCC 29148 / DSM 2079 / JCM 5827 / CCUG 10774 / NCTC 10582 / VPI-5482 / E50): trmD, tRNA (guanine-N(1)-)-methyltransferase (Q8A9C2; by sequence model)
- Bartonella bacilliformis (strain ATCC 35685 / KC583 / Herrer 020/F12,63): trmD, tRNA (guanine-N(1)-)-methyltransferase (A1UR21; by sequence model)
- Bartonella henselae (strain ATCC 49882 / DSM 28221 / CCUG 30454 / Houston 1) (Rochalimaea henselae): trmD, tRNA (guanine-N(1)-)-methyltransferase (Q6G1R9; by sequence model)
- Bartonella quintana (strain Toulouse) (Rochalimaea quintana): trmD, tRNA (guanine-N(1)-)-methyltransferase (Q6FYH4; by sequence model)
- Bartonella tribocorum (strain DSM 28219 / CCUG 45778 / CIP 105476 / IBS 506): trmD, tRNA (guanine-N(1)-)-methyltransferase (A9IZA2; by sequence model)
- Batrachochytrium dendrobatidis (strain JAM81 / FGSC 10211) (Frog chytrid fungus): TRM5, tRNA (guanine(37)-N(1))-methyltransferase (F4NUJ6; by sequence model)
- Baumannia cicadellinicola subsp. Homalodisca coagulata: trmD, tRNA (guanine-N(1)-)-methyltransferase (Q1LTR1; by sequence model)
- Bdellovibrio bacteriovorus (strain ATCC 15356 / DSM 50701 / NCIMB 9529 / HD100): trmD, tRNA (guanine-N(1)-)-methyltransferase (Q6ML97; by sequence model)
- Bifidobacterium adolescentis (strain ATCC 15703 / DSM 20083 / NCTC 11814 / E194a): trmD, tRNA (guanine-N(1)-)-methyltransferase (A0ZZV4; by sequence model)
- Bifidobacterium animalis subsp. lactis (strain AD011): trmD, tRNA (guanine-N(1)-)-methyltransferase (B8DVQ3; by sequence model)
- Bifidobacterium longum (strain DJO10A): trmD, tRNA (guanine-N(1)-)-methyltransferase (B3DTR2; by sequence model)
- Bifidobacterium longum (strain NCC 2705): trmD, tRNA (guanine-N(1)-)-methyltransferase (Q8CY56; by sequence model)
- Bifidobacterium longum subsp. infantis (strain ATCC 15697 / DSM 20088 / JCM 1222 / NCTC 11817 / S12): trmD, tRNA (guanine-N(1)-)-methyltransferase (B7GMW8; by sequence model)
- Blochmanniella floridana: trmD, tRNA (guanine-N(1)-)-methyltransferase (Q7U345; by sequence model)
- Blochmanniella pennsylvanica (strain BPEN): trmD, tRNA (guanine-N(1)-)-methyltransferase (Q493M1; by sequence model)
- Bordetella avium (strain 197N): trmD, tRNA (guanine-N(1)-)-methyltransferase (Q2KY83; by sequence model)
- Bordetella bronchiseptica (strain ATCC BAA-588 / NCTC 13252 / RB50) (Alcaligenes bronchisepticus): trmD, tRNA (guanine-N(1)-)-methyltransferase (Q7U384; by sequence model)
- Bordetella parapertussis (strain 12822 / ATCC BAA-587 / NCTC 13253): trmD, tRNA (guanine-N(1)-)-methyltransferase (Q7U374; by sequence model)
- Bordetella pertussis (strain Tohama I / ATCC BAA-589 / NCTC 13251): trmD, tRNA (guanine-N(1)-)-methyltransferase (Q7U361; by sequence model)
- Borrelia duttonii (strain Ly): trmD, tRNA (guanine-N(1)-)-methyltransferase (B5RMP3; by sequence model)
- Borrelia garinii subsp. bavariensis (strain ATCC BAA-2496 / DSM 23469 / PBi) (Borreliella bavariensis): trmD, tRNA (guanine-N(1)-)-methyltransferase (Q660H3; by sequence model)
- Borrelia hermsii (strain HS1 / DAH): trmD, tRNA (guanine-N(1)-)-methyltransferase (B2S140; by sequence model)
- Borrelia recurrentis (strain A1): trmD, tRNA (guanine-N(1)-)-methyltransferase (B5RQ39; by sequence model)
- Borrelia turicatae (strain 91E135): trmD, tRNA (guanine-N(1)-)-methyltransferase (A1R0C2; by sequence model)
- Borreliella burgdorferi (strain ATCC 35210 / DSM 4680 / CIP 102532 / B31) (Borrelia burgdorferi): trmD, tRNA (guanine-N(1)-)-methyltransferase (O51641)
- Bos taurus (Bovine): TRMT5, tRNA (guanine(37)-N(1))-methyltransferase (Q3MHN8; by sequence model)
- Bradyrhizobium diazoefficiens (strain JCM 10833 / BCRC 13528 / IAM 13628 / NBRC 14792 / USDA 110): trmD, tRNA (guanine-N(1)-)-methyltransferase (Q89X36; by sequence model)
- Brevibacillus brevis (strain 47 / JCM 6285 / NBRC 100599): trmD, tRNA (guanine-N(1)-)-methyltransferase (C0ZFN1; by sequence model)
- Brucella abortus (strain 2308): trmD, tRNA (guanine-N(1)-)-methyltransferase (Q2YLT1; by sequence model)
- Brucella abortus (strain S19): trmD, tRNA (guanine-N(1)-)-methyltransferase (B2S868; by sequence model)
- Brucella abortus biovar 1 (strain 9-941): trmD, tRNA (guanine-N(1)-)-methyltransferase (Q57AY4; by sequence model)
- Brucella canis (strain ATCC 23365 / NCTC 10854 / RM-666): trmD, tRNA (guanine-N(1)-)-methyltransferase (A9M8Q0; by sequence model)
- Brucella melitensis biotype 1 (strain ATCC 23456 / CCUG 17765 / NCTC 10094 / 16M): trmD, tRNA (guanine-N(1)-)-methyltransferase (Q8YJD7)
- Brucella melitensis biotype 2 (strain ATCC 23457): trmD, tRNA (guanine-N(1)-)-methyltransferase (C0RFF8; by sequence model)
- Brucella ovis (strain ATCC 25840 / 63/290 / NCTC 10512): trmD, tRNA (guanine-N(1)-)-methyltransferase (A5VSP1; by sequence model)
- Brucella suis (strain ATCC 23445 / NCTC 10510): trmD, tRNA (guanine-N(1)-)-methyltransferase (B0CIR8; by sequence model)
- Brucella suis biovar 1 (strain 1330): trmD, tRNA (guanine-N(1)-)-methyltransferase (Q8CY35; by sequence model)
- Buchnera aphidicola subsp. Acyrthosiphon pisum (strain APS) (Acyrthosiphon pisum symbiotic bacterium): trmD, tRNA (guanine-N(1)-)-methyltransferase (P57476)
- Buchnera aphidicola subsp. Baizongia pistaciae (strain Bp): trmD, tRNA (guanine-N(1)-)-methyltransferase (P59518; by sequence model)
- Buchnera aphidicola subsp. Schizaphis graminum (strain Sg): trmD, tRNA (guanine-N(1)-)-methyltransferase (Q8K9F4)
- Burkholderia ambifaria (strain ATCC BAA-244 / DSM 16087 / CCUG 44356 / LMG 19182 / AMMD) (Burkholderia cepacia (strain AMMD)): trmD, tRNA (guanine-N(1)-)-methyltransferase (Q0BH67; by sequence model)
- Burkholderia ambifaria (strain MC40-6): trmD, tRNA (guanine-N(1)-)-methyltransferase (B1YV59; by sequence model)
- Burkholderia cenocepacia (strain ATCC BAA-245 / DSM 16553 / LMG 16656 / NCTC 13227 / J2315 / CF5610) (Burkholderia cepacia (strain J2315)): trmD, tRNA (guanine-N(1)-)-methyltransferase (B4EAN4; by sequence model)
- Burkholderia cenocepacia (strain HI2424): trmD, tRNA (guanine-N(1)-)-methyltransferase (A0K5P7; by sequence model)
- Burkholderia lata (strain ATCC 17760 / DSM 23089 / LMG 22485 / NCIMB 9086 / R18194 / 383): trmD, tRNA (guanine-N(1)-)-methyltransferase (Q39ID4; by sequence model)
- Burkholderia mallei (strain ATCC 23344): trmD, tRNA (guanine-N(1)-)-methyltransferase (Q62M52; by sequence model)
- Burkholderia mallei (strain NCTC 10229): trmD, tRNA (guanine-N(1)-)-methyltransferase (A2S4N8; by sequence model)
- Burkholderia mallei (strain NCTC 10247): trmD, tRNA (guanine-N(1)-)-methyltransferase (A3MHR9; by sequence model)
- Burkholderia mallei (strain SAVP1): trmD, tRNA (guanine-N(1)-)-methyltransferase (A1V6J2; by sequence model)
- Burkholderia multivorans (strain ATCC 17616 / 249): trmD, tRNA (guanine-N(1)-)-methyltransferase (A9ADS9; by sequence model)
- Burkholderia orbicola (strain AU 1054): trmD, tRNA (guanine-N(1)-)-methyltransferase (Q1BY02; by sequence model)
- Burkholderia orbicola (strain MC0-3): trmD, tRNA (guanine-N(1)-)-methyltransferase (B1JXU5; by sequence model)
- Burkholderia pseudomallei (strain 1106a): trmD, tRNA (guanine-N(1)-)-methyltransferase (A3NXU1; by sequence model)
- Burkholderia pseudomallei (strain 1710b): trmD, tRNA (guanine-N(1)-)-methyltransferase (Q3JQ08; by sequence model)
- Burkholderia pseudomallei (strain 668): trmD, tRNA (guanine-N(1)-)-methyltransferase (A3NC05; by sequence model)
- Burkholderia pseudomallei (strain K96243): trmD, tRNA (guanine-N(1)-)-methyltransferase (Q63S32; by sequence model)
- Burkholderia thailandensis (strain ATCC 700388 / DSM 13276 / CCUG 48851 / CIP 106301 / E264): trmD, tRNA (guanine-N(1)-)-methyltransferase (Q2SXZ9; by sequence model)
- Burkholderia vietnamiensis (strain G4 / LMG 22486) (Burkholderia cepacia (strain R1808)): trmD, tRNA (guanine-N(1)-)-methyltransferase (A4JCJ9; by sequence model)
- Caenorhabditis elegans: C53A5.17, tRNA (guanine(37)-N(1))-methyltransferase (A8WHT1; by sequence model)
- Caldanaerobacter subterraneus subsp. tengcongensis (strain DSM 15242 / JCM 11007 / NBRC 100824 / MB4) (Thermoanaerobacter tengcongensis): trmD, tRNA (guanine-N(1)-)-methyltransferase (Q8R5S2)
- Caldicellulosiruptor saccharolyticus (strain ATCC 43494 / DSM 8903 / Tp8T 6331): trmD, tRNA (guanine-N(1)-)-methyltransferase (A4XLF1; by sequence model)
- Campylobacter curvus (strain 525.92): trmD, tRNA (guanine-N(1)-)-methyltransferase (A7GZB1; by sequence model)
- Campylobacter fetus subsp. fetus (strain 82-40): trmD, tRNA (guanine-N(1)-)-methyltransferase (A0RPR6; by sequence model)
- Campylobacter hominis (strain ATCC BAA-381 / DSM 21671 / CCUG 45161 / LMG 19568 / NCTC 13146 / CH001A): trmD, tRNA (guanine-N(1)-)-methyltransferase (A7I0V7; by sequence model)
- Campylobacter jejuni (strain RM1221): trmD, tRNA (guanine-N(1)-)-methyltransferase (Q5HV68; by sequence model)
- Campylobacter jejuni subsp. doylei (strain ATCC BAA-1458 / RM4099 / 269.97): trmD, tRNA (guanine-N(1)-)-methyltransferase (A7H4B2; by sequence model)
- Campylobacter jejuni subsp. jejuni serotype O:2 (strain ATCC 700819 / NCTC 11168): trmD, tRNA (guanine-N(1)-)-methyltransferase (Q9PPJ4)
- Campylobacter jejuni subsp. jejuni serotype O:23/36 (strain 81-176): trmD, tRNA (guanine-N(1)-)-methyltransferase (A1VZ68; by sequence model)
- Campylobacter jejuni subsp. jejuni serotype O:6 (strain 81116 / NCTC 11828): trmD, tRNA (guanine-N(1)-)-methyltransferase (A8FLE2; by sequence model)
- Candida albicans (strain SC5314 / ATCC MYA-2876) (Yeast): TRM5, tRNA (guanine(37)-N(1))-methyltransferase (Q59TN1; by sequence model)
- Candida albicans (strain WO-1) (Yeast): TRM5, tRNA (guanine(37)-N(1))-methyltransferase (C4YH95; by sequence model)
- Carboxydothermus hydrogenoformans (strain ATCC BAA-161 / DSM 6008 / Z-2901): trmD, tRNA (guanine-N(1)-)-methyltransferase (Q3AC72; by sequence model)
- Caulobacter vibrioides (strain ATCC 19089 / CIP 103742 / CB 15) (Caulobacter crescentus): trmD, tRNA (guanine-N(1)-)-methyltransferase (Q9ABM9)
- Cereibacter sphaeroides (strain ATCC 17023 / DSM 158 / JCM 6121 / CCUG 31486 / LMG 2827 / NBRC 12203 / NCIMB 8253 / ATH 2.4.1.) (Rhodobacter sphaeroides): trmD, tRNA (guanine-N(1)-)-methyltransferase (Q3IZ05; by sequence model)
- Cereibacter sphaeroides (strain KD131 / KCTC 12085) (Rhodobacter sphaeroides): trmD, tRNA (guanine-N(1)-)-methyltransferase (B9KNX7; by sequence model)
- Chelativorans sp. (strain BNC1): trmD, tRNA (guanine-N(1)-)-methyltransferase (Q11CR0; by sequence model)
- Chlamydia abortus (strain DSM 27085 / S26/3) (Chlamydophila abortus): trmD, tRNA (guanine-N(1)-)-methyltransferase (Q5L5L8; by sequence model)
- Chlamydia caviae (strain ATCC VR-813 / DSM 19441 / 03DC25 / GPIC) (Chlamydophila caviae): trmD, tRNA (guanine-N(1)-)-methyltransferase (Q820E4; by sequence model)
- Chlamydia felis (strain Fe/C-56) (Chlamydophila felis): trmD, tRNA (guanine-N(1)-)-methyltransferase (Q255B1; by sequence model)
- Chlamydia muridarum (strain MoPn / Nigg): trmD, tRNA (guanine-N(1)-)-methyltransferase (Q9PL12)
- Chlamydia pneumoniae (Chlamydophila pneumoniae): trmD, tRNA (guanine-N(1)-)-methyltransferase (Q9Z964)
- Chlamydia trachomatis serovar A (strain ATCC VR-571B / DSM 19440 / HAR-13): trmD, tRNA (guanine-N(1)-)-methyltransferase (Q3KMZ5; by sequence model)
- Chlamydia trachomatis serovar D (strain ATCC VR-885 / DSM 19411 / UW-3/Cx): trmD, tRNA (guanine-N(1)-)-methyltransferase (O84030)
- Chlamydia trachomatis serovar L2 (strain ATCC VR-902B / DSM 19102 / 434/Bu): trmD, tRNA (guanine-N(1)-)-methyltransferase (B0B9D4; by sequence model)
- Chlamydia trachomatis serovar L2b (strain UCH-1/proctitis): trmD, tRNA (guanine-N(1)-)-methyltransferase (B0BB13; by sequence model)
- Chlorobaculum tepidum (strain ATCC 49652 / DSM 12025 / NBRC 103806 / TLS) (Chlorobium tepidum): trmD, tRNA (guanine-N(1)-)-methyltransferase (Q8KD90)
- Chlorobium chlorochromatii (strain CaD3): trmD, tRNA (guanine-N(1)-)-methyltransferase (Q3ASF7; by sequence model)
- Chlorobium luteolum (strain DSM 273 / BCRC 81028 / 2530) (Pelodictyon luteolum): trmD, tRNA (guanine-N(1)-)-methyltransferase (Q3B4A1; by sequence model)
- Chloroflexus aggregans (strain MD-66 / DSM 9485): trmD, tRNA (guanine-N(1)-)-methyltransferase (B8G9R8; by sequence model)
- Chloroflexus aurantiacus (strain ATCC 29364 / DSM 637 / Y-400-fl): trmD, tRNA (guanine-N(1)-)-methyltransferase (B9LI79; by sequence model)
- Chloroflexus aurantiacus (strain ATCC 29366 / DSM 635 / J-10-fl): trmD, tRNA (guanine-N(1)-)-methyltransferase (A9WDJ3; by sequence model)
- Chloroherpeton thalassium (strain ATCC 35110 / GB-78): trmD, tRNA (guanine-N(1)-)-methyltransferase (B3QXJ6; by sequence model)
- Christiangramia forsetii (strain DSM 17595 / CGMCC 1.15422 / KT0803) (Gramella forsetii): trmD, tRNA (guanine-N(1)-)-methyltransferase (A0LZ03; by sequence model)
- Chromobacterium violaceum (strain ATCC 12472 / DSM 30191 / JCM 1249 / CCUG 213 / NBRC 12614 / NCIMB 9131 / NCTC 9757 / MK): trmD, tRNA (guanine-N(1)-)-methyltransferase (Q7MBD6; by sequence model)
- Chromohalobacter israelensis (strain ATCC BAA-138 / DSM 3043 / CIP 106854 / NCIMB 13768 / 1H11) (Chromohalobacter salexigens): trmD, tRNA (guanine-N(1)-)-methyltransferase (Q1QT50; by sequence model)
- Ciona intestinalis (Transparent sea squirt) (Ascidia intestinalis): tRNA (guanine(37)-N(1))-methyltransferase (F7A355; by sequence model)
- Citrifermentans bemidjiense (strain ATCC BAA-1014 / DSM 16622 / JCM 12645 / Bem) (Geobacter bemidjiensis): trmD, tRNA (guanine-N(1)-)-methyltransferase (B5EBC9; by sequence model)
- Clavibacter michiganensis subsp. michiganensis (strain NCPPB 382): trmD, tRNA (guanine-N(1)-)-methyltransferase (A5CQR1; by sequence model)
- Clavibacter sepedonicus (Clavibacter michiganensis subsp. sepedonicus): trmD, tRNA (guanine-N(1)-)-methyltransferase (B0REN1; by sequence model)
- Clostridioides difficile (strain 630) (Peptoclostridium difficile): trmD, tRNA (guanine-N(1)-)-methyltransferase (Q18BC2; by sequence model)
- Clostridium acetobutylicum (strain ATCC 824 / DSM 792 / JCM 1419 / IAM 19013 / LMG 5710 / NBRC 13948 / NRRL B-527 / VKM B-1787 / 2291 / W): trmD, tRNA (guanine-N(1)-)-methyltransferase (Q97I94)
- Clostridium beijerinckii (strain ATCC 51743 / NCIMB 8052) (Clostridium acetobutylicum): trmD, tRNA (guanine-N(1)-)-methyltransferase (A6LSN1; by sequence model)
- Clostridium botulinum (strain 657 / Type Ba4): trmD, tRNA (guanine-N(1)-)-methyltransferase (C3L0E3; by sequence model)
- Clostridium botulinum (strain ATCC 19397 / Type A): trmD, tRNA (guanine-N(1)-)-methyltransferase (A7FW09; by sequence model)
- Clostridium botulinum (strain Alaska E43 / Type E3): trmD, tRNA (guanine-N(1)-)-methyltransferase (B2V4E5; by sequence model)
- Clostridium botulinum (strain Eklund 17B / Type B): trmD, tRNA (guanine-N(1)-)-methyltransferase (B2TJ31; by sequence model)
- Clostridium botulinum (strain Hall / ATCC 3502 / NCTC 13319 / Type A): trmD, tRNA (guanine-N(1)-)-methyltransferase (A5I4M3; by sequence model)
- Clostridium botulinum (strain Kyoto / Type A2): trmD, tRNA (guanine-N(1)-)-methyltransferase (C1FSL5; by sequence model)
- Clostridium botulinum (strain Langeland / NCTC 10281 / Type F): trmD, tRNA (guanine-N(1)-)-methyltransferase (A7GG33; by sequence model)
- Clostridium botulinum (strain Loch Maree / Type A3): trmD, tRNA (guanine-N(1)-)-methyltransferase (B1KWN5; by sequence model)
- Clostridium botulinum (strain Okra / Type B1): trmD, tRNA (guanine-N(1)-)-methyltransferase (B1II76; by sequence model)
- Clostridium kluyveri (strain ATCC 8527 / DSM 555 / NBRC 12016 / NCIMB 10680 / K1): trmD, tRNA (guanine-N(1)-)-methyltransferase (A5N816; by sequence model)
- Clostridium kluyveri (strain NBRC 12016): trmD, tRNA (guanine-N(1)-)-methyltransferase (B9E1H7; by sequence model)
- Clostridium novyi (strain NT): trmD, tRNA (guanine-N(1)-)-methyltransferase (A0Q0Y0; by sequence model)
- Clostridium perfringens (strain 13 / Type A): trmD, tRNA (guanine-N(1)-)-methyltransferase (Q8XJP7)
- Clostridium perfringens (strain ATCC 13124 / DSM 756 / JCM 1290 / NCIMB 6125 / NCTC 8237 / Type A): trmD, tRNA (guanine-N(1)-)-methyltransferase (Q0TPP4; by sequence model)
- Clostridium perfringens (strain SM101 / Type A): trmD, tRNA (guanine-N(1)-)-methyltransferase (Q0SSB1; by sequence model)
- Clostridium tetani (strain Massachusetts / E88): trmD, tRNA (guanine-N(1)-)-methyltransferase (Q895M2; by sequence model)
- Colwellia psychrerythraea (strain 34H / ATCC BAA-681) (Vibrio psychroerythus): trmD, tRNA (guanine-N(1)-)-methyltransferase (Q47WV0; by sequence model)
- Coprinopsis cinerea (strain Okayama-7 / 130 / ATCC MYA-4618 / FGSC 9003) (Inky cap fungus) (Hormographiella aspergillata): TRM5, tRNA (guanine(37)-N(1))-methyltransferase (A8N339; by sequence model)
- Coprothermobacter proteolyticus (strain ATCC 35245 / DSM 5265 / OCM 4 / BT): trmD, tRNA (guanine-N(1)-)-methyltransferase (B5Y8F3; by sequence model)
- Corynebacterium aurimucosum (strain ATCC 700975 / DSM 44827 / CIP 107346 / CN-1) (Corynebacterium nigricans): trmD, tRNA (guanine-N(1)-)-methyltransferase (C3PH72; by sequence model)
- Corynebacterium diphtheriae (strain ATCC 700971 / NCTC 13129 / Biotype gravis): trmD, tRNA (guanine-N(1)-)-methyltransferase (Q6NGI5; by sequence model)
- Corynebacterium efficiens (strain DSM 44549 / YS-314 / AJ 12310 / JCM 11189 / NBRC 100395): trmD, tRNA (guanine-N(1)-)-methyltransferase (Q8CY26; by sequence model)
- Corynebacterium glutamicum (strain ATCC 13032 / DSM 20300 / JCM 1318 / BCRC 11384 / CCUG 27702 / LMG 3730 / NBRC 12168 / NCIMB 10025 / NRRL B-2784 / 534): trmD, tRNA (guanine-N(1)-)-methyltransferase (Q8NNX7)
- Corynebacterium jeikeium (strain K411): trmD, tRNA (guanine-N(1)-)-methyltransferase (Q4JV03; by sequence model)
- Coxiella burnetii (strain CbuG_Q212) (Coxiella burnetii (strain Q212)): trmD, tRNA (guanine-N(1)-)-methyltransferase (B6J1N4; by sequence model)
- Coxiella burnetii (strain CbuK_Q154) (Coxiella burnetii (strain Q154)): trmD, tRNA (guanine-N(1)-)-methyltransferase (B6J8J0; by sequence model)
- Coxiella burnetii (strain Dugway 5J108-111): trmD, tRNA (guanine-N(1)-)-methyltransferase (A9KEE9; by sequence model)
- Coxiella burnetii (strain RSA 331 / Henzerling II): trmD, tRNA (guanine-N(1)-)-methyltransferase (A9NBQ9; by sequence model)
- Coxiella burnetii (strain RSA 493 / Nine Mile phase I): trmD, tRNA (guanine-N(1)-)-methyltransferase (Q820X1; by sequence model)
- Crocosphaera subtropica (strain ATCC 51142 / BH68) (Cyanothece sp. (strain ATCC 51142)): trmD, tRNA (guanine-N(1)-)-methyltransferase (B1WPL5; by sequence model)
- Cronobacter sakazakii (strain ATCC BAA-894) (Enterobacter sakazakii): trmD, tRNA (guanine-N(1)-)-methyltransferase (A7MEG4; by sequence model)
- Cryptococcus deneoformans (strain JEC21 / ATCC MYA-565) (Cryptococcus neoformans var. neoformans serotype D): TRM5, tRNA (guanine(37)-N(1))-methyltransferase (Q5KBP2; by sequence model)
- Cupriavidus metallidurans (strain ATCC 43123 / DSM 2839 / NBRC 102507 / CH34) (Ralstonia metallidurans): trmD, tRNA (guanine-N(1)-)-methyltransferase (Q1LQE0; by sequence model)
- Cupriavidus necator (strain ATCC 17699 / DSM 428 / KCTC 22496 / NCIMB 10442 / H16 / Stanier 337) (Ralstonia eutropha): trmD, tRNA (guanine-N(1)-)-methyltransferase (Q0KD79; by sequence model)
- Cupriavidus pinatubonensis (strain JMP 134 / LMG 1197) (Cupriavidus necator (strain JMP 134)): trmD, tRNA (guanine-N(1)-)-methyltransferase (Q46Y84; by sequence model)
- Cupriavidus taiwanensis (strain DSM 17343 / BCRC 17206 / CCUG 44338 / CIP 107171 / LMG 19424 / R1) (Ralstonia taiwanensis (strain LMG 19424)): trmD, tRNA (guanine-N(1)-)-methyltransferase (B3R398; by sequence model)
- Cutibacterium acnes (strain DSM 16379 / KPA171202) (Propionibacterium acnes): trmD, tRNA (guanine-N(1)-)-methyltransferase (Q6A7S7; by sequence model)
- Cyanothece sp. (strain PCC 7425 / ATCC 29141): trmD, tRNA (guanine-N(1)-)-methyltransferase (B8HMF0; by sequence model)
- Cytophaga hutchinsonii (strain ATCC 33406 / DSM 1761 / CIP 103989 / NBRC 15051 / NCIMB 9469 / D465): trmD, tRNA (guanine-N(1)-)-methyltransferase (Q11YV4; by sequence model)
- Danio rerio (Zebrafish) (Brachydanio rerio): trmt5, tRNA (guanine(37)-N(1))-methyltransferase (B8A5G9; by sequence model)
- Dechloromonas aromatica (strain RCB): trmD, tRNA (guanine-N(1)-)-methyltransferase (Q47BI7; by sequence model)
- Dehalococcoides mccartyi (strain ATCC BAA-2100 / JCM 16839 / KCTC 5957 / BAV1): trmD, tRNA (guanine-N(1)-)-methyltransferase (A5FSB5; by sequence model)
- Dehalococcoides mccartyi (strain ATCC BAA-2266 / KCTC 15142 / 195) (Dehalococcoides ethenogenes (strain 195)): trmD, tRNA (guanine-N(1)-)-methyltransferase (Q3Z9L3; by sequence model)
- Dehalococcoides mccartyi (strain CBDB1): trmD, tRNA (guanine-N(1)-)-methyltransferase (Q3ZZA6; by sequence model)
- Deinococcus deserti (strain DSM 17065 / CIP 109153 / LMG 22923 / VCD115): trmD, tRNA (guanine-N(1)-)-methyltransferase (C1CUT8; by sequence model)
- Deinococcus geothermalis (strain DSM 11300 / CIP 105573 / AG-3a): trmD, tRNA (guanine-N(1)-)-methyltransferase (Q1IYA3; by sequence model)
- Deinococcus radiodurans (strain ATCC 13939 / DSM 20539 / JCM 16871 / CCUG 27074 / LMG 4051 / NBRC 15346 / NCIMB 9279 / VKM B-1422 / R1): trmD, tRNA (guanine-N(1)-)-methyltransferase (Q9RSW0)
- Desulfatibacillum aliphaticivorans: trmD, tRNA (guanine-N(1)-)-methyltransferase (B8FNP3; by sequence model)
- Desulfitobacterium hafniense (strain Y51): trmD, tRNA (guanine-N(1)-)-methyltransferase (Q24UA9; by sequence model)
- Desulforamulus reducens (strain ATCC BAA-1160 / DSM 100696 / MI-1) (Desulfotomaculum reducens): trmD, tRNA (guanine-N(1)-)-methyltransferase (A4J665; by sequence model)
- Desulforudis audaxviator (strain MP104C): trmD, tRNA (guanine-N(1)-)-methyltransferase (B1I2N1; by sequence model)
- Desulfotalea psychrophila (strain LSv54 / DSM 12343): trmD, tRNA (guanine-N(1)-)-methyltransferase (Q6AJE8; by sequence model)
- Dictyoglomus thermophilum (strain ATCC 35947 / DSM 3960 / H-6-12): trmD, tRNA (guanine-N(1)-)-methyltransferase (B5YFD5; by sequence model)
- Dictyoglomus turgidum (strain DSM 6724 / Z-1310): trmD, tRNA (guanine-N(1)-)-methyltransferase (B8E2G4; by sequence model)
- Dictyostelium discoideum (Social amoeba): trmt5, tRNA (guanine(37)-N(1))-methyltransferase (Q54WD6; by sequence model)
- Drosophila melanogaster (Fruit fly): CG32281, tRNA (guanine(37)-N(1))-methyltransferase (Q8IRE4; by sequence model)
